Automatic matches of the figure's words to Homo sapiens gene names (unchecked): NFKB1, GABPA, NFE2L2, ELANE, MTOR, AKT1, PTK2B, AKT2, AKT3

Caption: Summary of 4-hydroxy-2-nonenal (4-HNE) involvement in an aging-related signaling pathway. 4-HNE leading to NF-κB, Nrf2, and mTOR pathway activation, and inhibiting AKT/PKB pathway activity.
Paper: Oxidative Stress and 4-hydroxy-2-nonenal (4-HNE): Implications in the Pathogenesis and Treatment of Aging-related Diseases. Yanling Li, et al. J Immunol Res. 2022;2022:2233906. PMC8994689, F2
Pathway figure: Oxidative Stress and 4-hydroxy-2-nonenal (4-HNE): Implications in the Pathogenesis and Treatment of Aging-related Diseases
